# Glutathione S-transferase (gst, UniProt P0A9D2)

Organism: Escherichia coli K-12
EC: 2.5.1.18
Copies in the complex: 2

## Function
Involved in protein binding. Conjugation of reduced glutathione to a wide number of exogenous and endogenous hydrophobic electrophiles.

## Reactions catalysed
Naphthalene epoxide + Glutathione => (1R)-Glutathionyl-(2R)-hydroxy-1,2-dihydronaphthalene
Naphthalene epoxide + Glutathione => (1R)-Hydroxy-(2R)-glutathionyl-1,2-dihydronaphthalene
Glutathione + Naphthalene epoxide => (1S)-Hydroxy-(2S)-glutathionyl-1,2-dihydronaphthalene
Glutathione + 1-Nitronaphthalene-5,6-oxide => 1-Nitro-5-glutathionyl-6-hydroxy-5,6-dihydronaphthalene
1-Nitronaphthalene-5,6-oxide + Glutathione => 1-Nitro-5-hydroxy-6-glutathionyl-5,6-dihydronaphthalene
Glutathione + 1-Nitronaphthalene-7,8-oxide => 1-Nitro-7-glutathionyl-8-hydroxy-7,8-dihydronaphthalene
1-Nitronaphthalene-7,8-oxide + Glutathione => 1-Nitro-7-hydroxy-8-glutathionyl-7,8-dihydronaphthalene
Glutathione + 2,2-Dichloroacetaldehyde => S-(Formylmethyl)glutathione
Glutathione + Bromobenzene-2,3-oxide => 2,3-Dihydro-2-S-glutathionyl-3-hydroxy bromobenzene
Glutathione + 2-(S-Glutathionyl)acetyl chloride => 2-(S-Glutathionyl)acetyl glutathione + Hydrochloric acid
Bromobenzene-3,4-oxide + Glutathione <= 3,4-Dihydro-3-hydroxy-4-S-glutathionyl bromobenzene
Glutathione + Benzo[a]pyrene-4,5-oxide <=> 1-Amino-propan-2-ol